TCF19: innate immunity interactions
Curated in InnateDB. Organism: Homo sapiens.

- APP interacts with TCF19 (physical association). protein array, PMID 21832049